MNXR158641: 3-Hydroxyacyl Coenzyme A Dehydrogenase

Reaction: NADH (MNXM10) + H(+) (MNXM1) + 3-Oxoundecanoyl Coenzyme A (MNXM744557) = (3R)-hydroxy-undecanoyl-CoA (MNXM1101961) + NAD(+) (MNXM8)
Mass and charge balanced.

The same reaction in each source database:
- BiGG HMR_3192 (3-Hydroxyacyl Coenzyme A Dehydrogenase): H+ + Nicotinamide adenine dinucleotide - reduced + 3-Oxoundecanoyl Coenzyme A = Nicotinamide adenine dinucleotide + 3-Hydroxyundecanoyl Coenzyme A
